ARNTL2 (basic helix-loop-helix ARNT like 2)
Homo sapiens, TRRUST v2

Content: regulatory links found by sentence-based text mining and checked by hand

Activated targets (1):
- SERPINE1 (serpin family E member 1): PMID 22198637
